# sulfoquinovosidase
KEGG ortholog K15922
Symbol: yihQ
EC: 3.2.1.199

[Reactions catalysed]
  Sucrose + H2O <=> beta-D-Fructose + alpha-D-Glucose (R00802)
  Sulfoquinovosyldiacylglycerol + H2O <=> 6-Sulfo-alpha-D-quinovose + 1,2-Diacyl-sn-glycerol (R11543)

[Pathways]
  Sulfoquinovose metabolism (map00566)
  Metabolic pathways (map01100)

[Functional classification]
  KEGG Orthology (KO) > Not Included in Pathway or Brite > Unclassified: metabolism > Enzymes with EC numbers
  Enzymes > 3. Hydrolases > 3.2  Glycosylases > 3.2.1  Glycosidases, i.e. enzymes that hydrolyse O- and S-glycosyl compounds > 3.2.1.199  sulfoquinovosidase

[Genes in model organisms]
  Escherichia coli K-12 MG1655: yihQ

[Cross-references]
  COG: COG1501
  GO: 1990929
  CAZy: GH31

[References]
  Okuyama M et al. Overexpression and characterization of two unknown proteins, YicI and YihQ, originated from Escherichia coli. Protein Expr Purif 37:170-9 (2004) doi:10.1016/j.pep.2004.05.008
  Speciale G et al. YihQ is a sulfoquinovosidase that cleaves sulfoquinovosyl diacylglyceride sulfolipids. Nat Chem Biol 12:215-7 (2016) doi:10.1038/nchembio.2023
